hsa-miR-6724-5p
Homo sapiens, miRTarBase

Content: experimentally tested microRNA to target interactions; genes are those of the organism named

Weak evidence from HITS-CLIP, PMID 19536157 (7):
ACVRL1, CDC42EP4, CHCHD4, MFRP, PSMF1, SRSF10, ZDHHC8

Weak evidence from HITS-CLIP, PMID 23313552 (3):
B4GALT1, OSCAR, TBC1D13

Weak evidence from HITS-CLIP, PMID 23824327 (11):
- ADAMTS13 (ADAM metallopeptidase with thrombospondin type 1 motif 13)
- ARL4C (ARF like GTPase 4C)
- BRMS1L (BRMS1 like transcriptional repressor)
- CD3D (CD3 delta subunit of T-cell receptor complex)
- ELAVL3 (ELAV like RNA binding protein 3)
- GOSR2 (golgi SNAP receptor complex member 2)
- NAA15 (N-alpha-acetyltransferase 15, NatA auxiliary subunit)
- PDF (peptide deformylase, mitochondrial)
- PLEKHA2 (pleckstrin homology domain containing A2)
- ZKSCAN3 (zinc finger with KRAB and SCAN domains 3)
- ZYG11B (zyg-11 family member B, cell cycle regulator)

Weak evidence from HITS-CLIP, PMID 27418678 (1):
- PCNP (PEST proteolytic signal containing nuclear protein)

Weak evidence from PAR-CLIP, PMID 22012620 (5):
- ARHGAP42 (Rho GTPase activating protein 42)
- S100A2 (S100 calcium binding protein A2)
- SLC12A7 (solute carrier family 12 member 7)
- TMEM86A (transmembrane protein 86A)
- ZDHHC15 (zDHHC palmitoyltransferase 15)

Weak evidence from PAR-CLIP, PMID 23446348 (1):
VPS37B

Weak evidence from PAR-CLIP, PMID 23592263 (7):
COPS7B, ISL2, MTFMT, PPP6R1, SOX12, SP2, SUMF2

Weak evidence from PAR-CLIP, PMID 23708386 (1):
VPS51

Weak evidence from PAR-CLIP, PMID 24398324 (1):
- NPHP3 (nephrocystin 3)

Weak evidence from PAR-CLIP, PMID 26701625 (6):
SLC7A5, RTL10, TRMU, KLHDC10, RNF40, ZCCHC3

Weak evidence from PAR-CLIP, PMID 27292025 (3):
FOXK1, NUDT19, REEP4
